6,8-diprenylgenistein
Rattus norvegicus, Comparative Toxicogenomics Database, MeSH C401294

Effects on cell and tissue processes:
- 6,8-diprenylgenistein results in decreased cAMP-dependent protein kinase activity, in Liver (PMID 9115691)
